Causal activity model. Organism: Saccharomyces cerevisiae S288C.

1. structural constituent of ribosome, enabled by RPS5 [direct assay: PMID 6814480]
   part of: maturation of SSU-rRNA [PMID 20419091]

Gene products: RPS5

Model: rpS5 involved in 18S rRNA processing